# Polyethylene
KEGG compound C19503

Properties
  Formula: (C2H4)n

Comment
  polymer of Ethylene

Cross-references
  CAS: 9002-88-4
  PubChem: 124490175
